Pathway figure: PD-1 signaling in effector T cells
Paper: T Cell Signaling Targets for Enhancing Regulatory or Effector Function. Fan Pan, et al. Sci Signal. 2012;5(235):pe32-pe32. PMC4659372, F1
Text mining of the figure suggests these Homo sapiens genes: SKP2, CD80, CD28, HDAC9, HDAC6, HDAC7, SIRT1, FOXP3
Text mining of the figure suggests these Mus musculus genes: Skp2, ras, Cd80, Cd28, Hdac9, ac, Hdac6, Hdac7, Sirt1, Foxp3

Caption: (A) PD-1 signaling in effector T cells. PD-1 inhibits the PI3K and Ras pathways resulting in decreased activity of the ubiquitin ligase SCFSkp2. This ligase promotes the activation of CDKs and is involved in cell cycle progression. (B) Transcriptional and posttranslational regulation of Foxp3. HATs and HDACs have opposing roles in the modification of Foxp3 acetylation status. Acetylation of Foxp3 relies on the accessibility of HATs (Tip60 and p300) or HDACs (HDAC6, HDAC7, HDAC9, and Sirt1), as well as the activity of the enzymes. Deacetylated Foxp3 can be further ubiquitinated by E3 ligases and is subject to the proteasome-dependent degradation pathway. AC inducates acetylation.
